LDLR (low density lipoprotein receptor)
Signalling relations curated in SPIKE. Organism: Homo sapiens.

- Interacts with: FLT1 [PMID 17962812]; CREBBP [PMID 18660751]; PDIA3 (IP) [PMID 17170699]